RHEA:89067: 3,5-dihydroxybenzoate + NADH + O2 + H(+) = 2,3,5-trihydroxybenzoate + NAD(+) + H2O

Left side:
- 3,5-dihydroxybenzoate: CHEBI:747897; formula C7H5O4, charge -1
- NADH [NADH(2−)]: CHEBI:57945; formula C21H27N7O14P2, charge -2; SMILES NC(=O)C1=CN([C@@H]2O[C@H](COP(=O)([O-])OP(=O)([O-])OC[C@H]3O[C@@H](n4cnc5c(N)ncnc54)[C@H](O)[C@@H]3O)[C@@H](O)[C@H]2O)C=CC1
- O2 [dioxygen]: CHEBI:15379; formula O2, charge 0; SMILES O=O
- H(+) [hydron]: CHEBI:15378; formula H, charge 1; SMILES [H+]
Right side:
- 2,3,5-trihydroxybenzoate: CHEBI:747898; formula C7H5O5, charge -1
- NAD(+) [NAD(1−)]: CHEBI:57540; formula C21H26N7O14P2, charge -1; SMILES NC(=O)c1ccc[n+]([C@@H]2O[C@H](COP(=O)([O-])OP(=O)([O-])OC[C@H]3O[C@@H](n4cnc5c(N)ncnc54)[C@H](O)[C@@H]3O)[C@@H](O)[C@H]2O)c1
- H2O [water]: CHEBI:15377; formula H2O, charge 0; SMILES O
Status: approved, chemically balanced.

Enzymes curated in Swiss-Prot (1 proteins, 1 organisms):
- Rhodococcus jostii (strain RHA1): RHA1_ro01869, 3-hydroxybenzoate 6-hydroxylase (Q0SFK6; physiological direction left-to-right; experimental; PMID:22207056)

Literature: PMID:22207056
